Effect of ethanol treatment on the AMPK-related lipid metabolism pathway
Consumption of Chinese Tea-Flavor Liquor Improves Circulating Insulin Levels without Affecting Hepatic Lipid Metabolism-Related Gene Expression in Sprague-Dawley Rats. Ju-Sheng Zheng, et al. ScientificWorldJournal. 2013;2013:842343. PMC3576800, Figure 1

Effect of ethanol treatment on the AMPK-related lipid metabolism pathway. SREBP: steroid response element-binding protein; AMPK: adenosine monophosphate-dependent protein kinase; PPAR-α: peroxisome proliferator-activated receptor alpha; ACC: acetyl-CoA carboxylase.

Text mining of the figure suggests these Homo sapiens genes: PRKAG1, SREBF2, PRKAG3, PRKAG2, PRKAB2, SREBF1, PRKAB1, PPARA, PRKAA1, ACACA, PRKAA2, ACACB
